Candidate Homo sapiens genes, from OCR of the figure and alias matching: ERBB2, APC, CTNNB1, ECM1, SMAD7, EGFR, GRB2, SMAD3, SMAD2, SMAD4, MMP2, ACTA2, COL1A1, COL3A1

Caption: (A) Fibroblast-to-myofibroblast differentiation involves TGF-β1/Smad signaling activation, cell-ECM mechanotransduction, and synthesis of modulators in the cell surface, like fibronectin. This process includes an intermediate proto-myofibroblast stage characterized by increased proliferation, migration, and stress fiber formation, leading to mature myofibroblasts with enhanced contractile strength and extensive ECM interactions. (B) SMAD7 modulates and is modulated by various signaling pathways. In the Wnt pathway, SMAD7 influences β-catenin activity and stability by acting as a SMURF adaptor. It also affects NF-κB signaling by inhibiting IκB phosphorylation and degradation, thereby disrupting the recruitment of components involved in downstream cell death pathways. In addition, SMAD7 expression is upregulated by inflammatory cytokines such as TNF-α and IFN-γ, which are key effectors in pathways controlling cell fate, including the Hippo signaling pathway. (C) Limitation of macrophage activation by smad7-controlled release of fibrogenic substrates in myofibroblasts and metalloproteinase-2 (MMP2) inhibition. SMAD mothers against decapentaplegic homolog 7, SMURF Smad ubiquitination regulatory factors, TGF-β transforming growth factor beta, Ang II angiotensin II, NF-κB nuclear factor kappa B, TNF tumor necrosis factor, EGF epidermal growth factor, RTK receptor tyrosine kinase, EGFR epidermal growth factor receptor, ErbB2 epidermal growth factor receptor 2, Akt protein kinase B, mTORC1 mechanistic target of rapamycin complex 1, ERK1/2 extracellular signal-regulated kinase 1/2, CTGF connective tissue growth factor, COL1A1 collagen Type I Alpha 1 Chain, COL3A1 collagen Type III Alpha 1 Chain, ACTA2 alpha-smooth muscle actin, ECM extracellular matrix
Paper: SMAD7: riding on fibrosis-limiting routes and beyond. Leonardo Martin, et al. EMBO Mol Med. 2025 Sep;17(9). PMC12423290, F1
Pathway figure: SMAD7’s cascading effects on myofibroblast function regulate the repair and remodeling of cardiac, skeletal, and vessel tissue
